Curated chemical-gene interactions, Comparative Toxicogenomics Database
Organism: Mus musculus

Interactions in context:
- the compound inhibits the reaction [1-Methyl-4-phenyl-1,2,3,6-tetrahydropyridine results in increased expression of GFAP protein] (PMID 38629493)
- the compound inhibits the reaction [1-Methyl-4-phenyl-1,2,3,6-tetrahydropyridine results in decreased expression of HMOX1 protein] (PMID 38629493)
- the compound inhibits the reaction [1-Methyl-4-phenyl-1,2,3,6-tetrahydropyridine results in increased expression of IBA1 protein] (PMID 38629493)
- the compound inhibits the reaction [1-Methyl-4-phenyl-1,2,3,6-tetrahydropyridine results in increased expression of IL1B mRNA] (PMID 38629493)
- the compound inhibits the reaction [1-Methyl-4-phenyl-1,2,3,6-tetrahydropyridine results in increased expression of IL1B protein] (PMID 38629493)
- the compound inhibits the reaction [1-Methyl-4-phenyl-1,2,3,6-tetrahydropyridine results in increased expression of IL6 mRNA] (PMID 38629493)
- the compound inhibits the reaction [1-Methyl-4-phenyl-1,2,3,6-tetrahydropyridine results in increased expression of IL6 protein] (PMID 38629493)
- the compound inhibits the reaction [1-Methyl-4-phenyl-1,2,3,6-tetrahydropyridine results in decreased expression of NFE2L2 protein] (PMID 38629493)
- the compound inhibits the reaction [1-Methyl-4-phenyl-1,2,3,6-tetrahydropyridine results in increased phosphorylation of NFKBIA protein] (PMID 38629493)
- the compound inhibits the reaction [1-Methyl-4-phenyl-1,2,3,6-tetrahydropyridine results in increased phosphorylation of RELA protein] (PMID 38629493)
- the compound inhibits the reaction [1-Methyl-4-phenyl-1,2,3,6-tetrahydropyridine results in increased expression of TNF mRNA] (PMID 38629493)
- the compound inhibits the reaction [1-Methyl-4-phenyl-1,2,3,6-tetrahydropyridine results in increased expression of TNF protein] (PMID 38629493)

Effects on cell and tissue processes:
- the compound inhibits the reaction [[1-Methyl-4-phenyl-1,2,3,6-tetrahydropyridine results in increased astrocyte activation] which results in increased expression of GFAP protein], in Substantia Nigra, Astrocytes (PMID 38629493)
- the compound inhibits the reaction [[1-Methyl-4-phenyl-1,2,3,6-tetrahydropyridine results in increased detection of oxidative stress] which results in decreased abundance of Glutathione], in Substantia Nigra (PMID 38629493)
- the compound inhibits the reaction [[1-Methyl-4-phenyl-1,2,3,6-tetrahydropyridine results in increased detection of oxidative stress] which results in increased abundance of Malondialdehyde], in Substantia Nigra (PMID 38629493)
- the compound inhibits the reaction [[1-Methyl-4-phenyl-1,2,3,6-tetrahydropyridine results in increased detection of oxidative stress] which results in increased abundance of Reactive Oxygen Species], in Substantia Nigra (PMID 38629493)
- the compound inhibits the reaction [1-Methyl-4-phenyl-1,2,3,6-tetrahydropyridine results in increased inflammatory response], in Substantia Nigra (PMID 38629493)
- the compound inhibits the reaction [1-Methyl-4-phenyl-1,2,3,6-tetrahydropyridine results in decreased locomotion involved in locomotory behavior] (PMID 38629493)
- the compound inhibits the reaction [[1-Methyl-4-phenyl-1,2,3,6-tetrahydropyridine results in increased microglial cell activation] which results in increased expression of IBA1 protein], in Substantia Nigra, Microglia (PMID 38629493)
- the compound inhibits the reaction [1-Methyl-4-phenyl-1,2,3,6-tetrahydropyridine results in decreased superoxide dismutase activity], in Substantia Nigra (PMID 38629493)

Compound: Vincamine (MeSH D014749)
